A biochemical reaction

[Equation]
7,9,7',9'-tetracis-Lycopene <=> Lycopene

[Compounds]
* Lycopene (C05432, C40H56)
* 7,9,7',9'-tetracis-Lycopene (C15858, C40H56)

[Substrate-product pairs]
* Lycopene / 7,9,7',9'-tetracis-Lycopene (RC01960)

[Pathways]
* Carotenoid biosynthesis (map00906)
* Metabolic pathways (map01100)
* Biosynthesis of secondary metabolites (map01110)

[Modules]
* Lycopene biosynthesis, geranylgeranyl-PP => lycopene (M00097)

Name of this reaction: 7,9,7',9'-tetracis-lycopene cis-trans-isomerase
KEGG reaction R07512

[Enzymes]
* prolycopene isomerase (EC 5.2.1.13)

[Orthologs]
* prolycopene isomerase (crtISO, crtH, K09835): Arabidopsis CRTISO

[Comment]
* carotenoid isomerase(crtH,crtISO)

[Cross-references]
* RHEA: 30974
